An enzyme

Reaction:
- trimetaphosphate + H2O = triphosphate

Reactions in KEGG:
- Trimetaphosphoric acid + H2O <=> Triphosphate (R02504)

Substrates:
- trimetaphosphate; H2O

Products:
- triphosphate

This enzyme is trimetaphosphatase.
EC 3.6.1.2
Class: Hydrolases > Acting on acid anhydrides > In phosphorus-containing anhydrides
Systematic name: trimetaphosphate hydrolase
Also called: inorganic trimetaphosphatase

History:
- EC 3.6.1.2 created 1961

References:
- KORNBERG SR. Tripolyphosphate and trimetaphosphate in yeast extracts. J Biol Chem 218:23-31 (1956) PMID:13278311
- MEYERHOF O et al. Heat of hydrolysis of trimetaphosphate. Biochim Biophys Acta 12:121-7 (1953) PMID:13115420
